Curated chemical-gene interactions, Comparative Toxicogenomics Database
Organism: Homo sapiens

Interactions in context:
- CYP2C19 protein results in decreased methylation of the compound (PMID 9600717)
- CYP2C9 protein results in decreased methylation of the compound (PMID 9600717)
- CYP3A4 protein results in decreased methylation of the compound (PMID 9600717)
- Ketoconazole inhibits the reaction [CYP3A4 protein results in decreased methylation of the compound] (PMID 9600717)

Compound: mono-N-demethyladinazolam (MeSH C050132)
